MNXR147943: dTDPglucose 4-epimerase

Reaction: dTDP-alpha-D-glucose (MNXM1105949) + 2 H(+) (MNXM1) = dTDP-galactose (MNXM1105950)
Mass and charge balanced.
EC numbers: 5.1.3.2 (UDP-glucose 4-epimerase)

The same reaction in each source database:
- KEGG R02984 (dTDPglucose 4-epimerase): dTDP-glucose <=> dTDP-galactose
- ModelSEED rxn02138 (dTDPglucose 4-epimerase; R02984): dTDPglucose = dTDP-galactose
- ModelSEED rxn32596 (dTDPglucose 4-epimerase; rxn742_p): dTDPglucose = dTDP-galactose
- ModelSEED rxn32605 (dTDPglucose 4-epimerase; rxn742_v): dTDPglucose = dTDP-galactose
- VMH HMR_7698: dTDP-D-galactose => dTDP-glucose(2-)
